Kinetic measurements of one enzymatic reaction
Homo sapiens: exo-alpha-sialidase (EC 3.2.1.18). Source: Radioassay method of neuraminidase towards N-acetylneuraminosyl hexasaccharides (PMID 7060278).
  forward direction; tissue fibroblast; rate law Michaelis-Menten; pH 4, 37 °C; concentration(alpha-N-Acetylneuraminyl-2,6-beta-D-galactosyl-1,4-N-acetyl-beta-D-glucosaminyl-1,2-alpha-D-mannosyl-1,3-beta-D-mannosyl-1,4-N-acetylglucosamin) 0 to 0.4 M, Vmax 7.944e-09 mol s^-1 g^-1, Km(alpha-N-Acetylneuraminyl-2,6-beta-D-galactosyl-1,4-N-acetyl-beta-D-glucosaminyl-1,2-alpha-D-mannosyl-1,3-beta-D-mannosyl-1,4-N-acetylglucosamin) 0.00417 M, concentration(unknown compound) 1.32 mg/ml
Homo sapiens: exo-alpha-sialidase (EC 3.2.1.18). Source: Partial characterization and studies of fibroblast and leucocyte neuraminidase activities towards sialyloligosaccharides in adult sialidosis and mucolipidosis II and III (PMID 7317438).
  forward direction; tissue fibroblast; pH 4, 37 °C; concentration(unknown compound) 1 to 2 mg/ml, Km(alpha-N-Acetylneuraminyl-2,6-beta-D-galactosyl-1,4-N-acetyl-beta-D-glucosaminyl-1,2-alpha-D-mannosyl-1,3-beta-D-mannosyl-1,4-N-acetylglucosamin) 0.00417 M, concentration(alpha-N-Acetylneuraminyl-2,6-beta-D-galactosyl-1,4-N-acetyl-beta-D-glucosaminyl-1,2-alpha-D-mannosyl-1,3-beta-D-mannosyl-1,4-N-acetylglucosamin) 0.0004 to 0.0007 M, Vmax 7.944e-09 mol s^-1 g^-1
  forward direction; tissue leukocyte; pH 3.8, 37 °C; concentration(unknown compound) 1 to 4 mg/ml, concentration(alpha-N-Acetylneuraminyl-2,6-beta-D-galactosyl-1,4-N-acetyl-beta-D-glucosaminyl-1,2-alpha-D-mannosyl-1,3-beta-D-mannosyl-1,4-N-acetylglucosamin) 0.0004 to 0.0007 M, Km(alpha-N-Acetylneuraminyl-2,6-beta-D-galactosyl-1,4-N-acetyl-beta-D-glucosaminyl-1,2-alpha-D-mannosyl-1,3-beta-D-mannosyl-1,4-N-acetylglucosamin) 0.00455 M, Vmax 1.389e-09 mol s^-1 g^-1

Reaction: H2O + alpha-N-Acetylneuraminyl-2,6-beta-D-galactosyl-1,4-N-acetyl-beta-D-glucosaminyl-1,2-alpha-D-mannosyl-1,3-beta-D-mannosyl-1,4-N-acetylglucosamin <-> N-Acetylneuraminate + beta-D-Galactosyl-1,4-N-acetyl-beta-D-glucosaminyl-1,2-alpha-D-mannosyl-1,3-beta-D-mannosyl-1,4-N-acetylglucosamin (SABIO-RK)
MetaNetX Reaction: MNXR132034